Pathway figure: Schematic representation of nutrient and stress sensing by root cell
Paper: A new insight into root responses to external cues: Paradigm shift in nutrient sensing. Deepak Bhardwaj, et al. Plant Signal Behav. 2015 Dec;10(12):e1049791. PMC4854350, F1
Candidate Homo sapiens genes, from OCR of the figure and alias matching: AMT, NIT2, ABI2, PAQR6, RNASE1, MAVS, NOC2L, CBL, ARL14

Caption: Schematic representation of nutrient and stress sensing by root cell. An unknown receptor sends the message to the unknown proteins which in connection with CBL/CIPK induces the genes responsible for auxin signaling. Similarly other mechanism also works along with CBL/CIPK pathway which induces various auxin, ethylene, gibberellin, phosphate induced genes. Several transcription factors, TFs are also induced due to phosphate deficiency which further control various genes. LBD37/38/39-lateral organ boundary domain, ARF- Auxin response factor 19, AFB3-Auxin signaling f-box 3, DGDG-Digalactosyldiacylglycerol, SQDG -Sulfoquinovosyl diacylglycerol, LPI- (Low Phosphate Insensitive), LPR1-1 (Low Phosphate Responsive), PSI-(Phosphate Starvation Insensitive, PDR2- Phosphate Deficiency Response 2, OSPHR1-Phosphate Starvation Response 1, SPL9- Squamosa Promoter Binding Protein 9, MYB62-MYB Binding Domain 62), ZAT6-Zinc Finger OF Arabidopsis 6, BHLH32-Basic Helix-Loop-Helix, PRD-Phosphate Root Development, HRS1-To Low Phosphate-Elicited Primary Root Shortening 1, ERF070-Ethylene Response Factor 070, PHR1 (Phosphate Starvation Response Regulator 1), MIR399- MicroRNA399, NAP1;2 -Nucleosome Assembly Protein, HRS1- To Low Pi-Elicited Primary Root Shortening 1; TIR1-Transport Inhibitor Response 1, GRF-General Response Factor, LEPT- Lycopersicon Phosphate Transporter, GLPT-Glycerol-3-Phosphate Transporter, IPS1- Pi Starvation-Induced Gene, RNS1-Arabidopsis Ribonuclease Gene, SIZ-SUMO/SMT3 Ligase, PSTOL -Phosphorous-Starvation Tolerance1 PSTOL, HPS2/3-Hypersensitive To Pi Starvation 2, SOC1-Suppressor Of Overexpression Of Constans1, CDKA-A-Type Cyclin-Dependent Kinase, CYCD3-Arabidopsis Cyclin D3, NPL7- Nodule Inception-Like Protein 7., CBL- Calcineurin B-Like (CBL) Proteins, CIPK- CBL Interacting Protein Kinases. NRT- Nitrate Transporter, AMT- Ammonium Transporter, NPF- Nitrate Transporter 1/Peptide Transporter Family.
